Curated chemical-gene interactions, Comparative Toxicogenomics Database
Organism: Rattus norvegicus

Effects on cell and tissue processes:
- the compound inhibits the reaction [[Lithium Chloride co-treated with Pilocarpine] results in increased microglial cell activation], in CA1 Region, Hippocampal (PMID 30639357)
- the compound inhibits the reaction [[Lithium Chloride co-treated with Pilocarpine] results in increased microglial cell activation], in Amygdala (PMID 30639357)
- the compound inhibits the reaction [[Lithium Chloride co-treated with Pilocarpine] affects neuron cellular homeostasis], in CA1 Region, Hippocampal (PMID 30639357)
- the compound inhibits the reaction [[Lithium Chloride co-treated with Pilocarpine] affects neuron cellular homeostasis], in Amygdala (PMID 30639357)
- the compound inhibits the reaction [[Lithium Chloride co-treated with Pilocarpine] affects neuron cellular homeostasis], in Dentate Gyrus (PMID 30639357)

Compound: besonprodil (MeSH C481484)
